CCT2 (SGD:S000001404)
GO-CAM causal activity model. Organism: Saccharomyces cerevisiae S288C.

Annotated activities:
- CCT2 acts in protein folding [direct assay: PMID 16762366]
- CCT2 has ubiquitin-like protein binding [physical interaction: PMID 35366418]
Other statements:
- CCT2 (contributes to ATP-dependent protein folding chaperone (part of protein folding; input ACT1)) [direct assay: PMID 16762366]
- CCT2 (located in cytoplasm) [high throughput direct assay: PMID 11914276]
- CCT2 (part of chaperonin-containing T-complex) [direct assay: PMID 16762366]
- CCT2 (part of chaperonin-containing T-complex) [physical interaction: PMID 15704212]